Regulon: ModE regulon
Organism: Chlorobium phaeobacteroides DSM 266
Source: RegPrecise 3
Regulator type: Transcription factor
Regulation mode: repressor (activator)
Size: 9 genes in 3 operons
Method: comparative genomics reconstruction; positions are relative to the first gene's start codon
Biological process: Molybdopterin biosynthesis
Effector: Molybdate
Regulator family: ModE
Regulator locus tag: Cpha266_0735
Regulog: ModE - Chlorobiales

Regulated operons:
Operon modD-modA-modB-modC
  Sites: AAGCGTTATATTTGAAAACTCATTACGACC at -194 (score 5.4); AACCGAAATACCTTTACTCATATAACGAAC at -44 (score 5)
  modD (Cpha266_0455): Molybdenum transport system protein ModD
  modA (Cpha266_0454): Molybdenum ABC transporter, periplasmic molybdenum-binding protein ModA (TC 3.A.1.8.1)
  modB (Cpha266_0453): Molybdenum transport system permease protein ModB (TC 3.A.1.8.1)
  modC (Cpha266_0452): Molybdenum transport ATP-binding protein ModC (TC 3.A.1.8.1)
Operon modX-modC
  Site: TTCCGTTATTTTCTAAATTATATAACGCCA at -266 (score 6)
  modX (Cpha266_0439): Predicted molybdate-binding protein
  modC (Cpha266_0438): Molybdenum transport ATP-binding protein ModC (TC 3.A.1.8.1)
Operon omp_mod-modA-modB
  Sites: TGGCGTTATATAATTTAGAAAATAACGGAA at -220 (score 6); CATCGTTATATACTTATATTTATAACGAAA at -44 (score 6.2)
  omp_mod (Cpha266_0440): Predicted molybdenum transport TonB-dependent receptor
  modA (Cpha266_0441): Molybdenum ABC transporter, periplasmic molybdenum-binding protein ModA (TC 3.A.1.8.1)
  modB (Cpha266_0442): Molybdenum transport system permease protein ModB (TC 3.A.1.8.1)
